Regulon: NrtR regulon
Organism: Clostridium beijerincki NCIMB 8052
Source: RegPrecise 3
Regulator type: Transcription factor
Regulation mode: repressor
Size: 2 genes in 1 operons
Method: comparative genomics reconstruction; positions are relative to the first gene's start codon
Biological process: NAD biosynthesis
Effector: Adenosine diphosphate ribose
Regulator family: NrtR
Regulator locus tag: Cbei_2075
Regulog: NrtR - Clostridia-1

Regulated operons:
Operon nrtR-prs
  Site: ATAGAATCAAATTGATATTAT at -69 (score 5.6)
  nrtR (Cbei_2075): Nudix-related transcriptional regulator NrtR
  prs (Cbei_2076): Ribose-phosphate pyrophosphokinase (EC 2.7.6.1)
